Curated chemical-gene interactions, Comparative Toxicogenomics Database
Organism: Rattus norvegicus

The compound results in decreased expression of mRNA:
- Ccnd3, Cyp11a1, Cyp17a1, Fshb, Hsd11b1, Hsd17b3, Hsd3b1, Lhcgr, Nr5a1, Scarb1, Star, Tspo (PMID 28973382)
- Amh, Dhh, Fshr, Insl3, Sox9 (PMID 29627606)
- Srd5a1 (PMID 30422632)

The compound results in decreased expression of protein:
- Bcl2, Cyp11a1, Cyp17a1, Hsd11b1, Hsd17b3, Hsd3b1, Lhcgr, Nr5a1, Scarb1, Star (PMID 28973382)
- Amh, Dhh, Fshr, Insl3, Sox9 (PMID 29627606)
- Fshb, Ppargc1a, Sirt1 (PMID 30422632)

The compound results in decreased activity of protein:
- Cyp11a1, Cyp17a1, Hsd17b3, Hsd3b1 (PMID 28973382)
- Akr1c14, Srd5a1 (PMID 28707553)
- Hsd11b1, Hsd11b2 (PMID 26859423)

The compound affects the expression of mRNA:
- Cyp11a1, Cyp17a1, Lhcgr, Nr5a1, Scarb1, Star (PMID 29627606)

The compound affects the expression of protein:
- Cyp11a1, Cyp17a1, Lhcgr, Nr5a1, Scarb1, Star (PMID 29627606)

The compound results in increased expression of protein:
- Bax (PMID 28973382)
- Snca (PMID 18818210)

The compound binds to protein:
- Akr1c14 (PMID 28707553)

The compound results in decreased phosphorylation of protein:
- Akt1 (PMID 30422632)

The compound results in increased expression of mRNA:
- Amh (PMID 30422632)

Interactions in context:
- the compound inhibits the reaction [HSD11B1 protein results in increased oxidation of NADP] (PMID 26859423)
- the compound inhibits the reaction [HSD11B1 protein results in increased reduction of 11-dehydrocorticosterone] (PMID 26859423)
- the compound inhibits the reaction [[HSD11B1 protein results in increased reduction of 11-dehydrocorticosterone] which results in increased chemical synthesis of Corticosterone] (PMID 26859423)
- Dithiothreitol inhibits the reaction [the compound results in decreased activity of HSD11B2 protein] (PMID 26859423)
- the compound inhibits the reaction [HSD11B2 protein results in increased oxidation of Corticosterone] (PMID 26859423)
- the compound inhibits the reaction [[HSD11B2 protein results in increased oxidation of Corticosterone] which results in increased chemical synthesis of 11-dehydrocorticosterone] (PMID 26859423)
- the compound inhibits the reaction [HSD11B2 protein results in increased reduction of NAD] (PMID 26859423)
- [2-amino-3-chloro-1,4-naphthoquinone co-treated with the compound co-treated with cyromazine co-treated with 2-methyl-4-chlorophenoxy gamma-butyric acid co-treated with pirimicarb co-treated with Thiram] results in increased expression of LEP protein (PMID 29321614)
- [2-amino-3-chloro-1,4-naphthoquinone co-treated with the compound co-treated with cyromazine co-treated with 2-methyl-4-chlorophenoxy gamma-butyric acid co-treated with pirimicarb co-treated with Thiram] results in decreased expression of LEPR mRNA (PMID 29321614)
- [2-amino-3-chloro-1,4-naphthoquinone co-treated with the compound co-treated with cyromazine co-treated with 2-methyl-4-chlorophenoxy gamma-butyric acid co-treated with pirimicarb co-treated with Thiram] results in decreased expression of NMB mRNA (PMID 29321614)
- [2-amino-3-chloro-1,4-naphthoquinone co-treated with the compound co-treated with cyromazine co-treated with 2-methyl-4-chlorophenoxy gamma-butyric acid co-treated with pirimicarb co-treated with Thiram] results in increased expression of NMBR mRNA (PMID 29321614)
- [2-amino-3-chloro-1,4-naphthoquinone co-treated with the compound co-treated with cyromazine co-treated with 2-methyl-4-chlorophenoxy gamma-butyric acid co-treated with pirimicarb co-treated with Thiram] results in increased expression of NPY1R mRNA (PMID 29321614)
- SLC8A3 results in increased susceptibility to the compound (PMID 25284465)

Effects on cell and tissue processes:
- the compound results in decreased aldehyde dehydrogenase [NAD(P)+] activity, in Substantia Nigra, Neurons (PMID 24491970)
- the compound results in increased apoptotic process, in Leydig Cells (PMID 30422632)
- Flufenamic Acid inhibits the reaction [the compound results in increased calcium ion import into cytosol], in PC12 Cells (PMID 12782107)
- SLC8A3 protein promotes the reaction [the compound results in increased calcium ion import into cytosol], in Kidney, Cell Line (PMID 25284465)
- the compound results in increased calcium ion import into cytosol, in PC12 Cells (PMID 12782107)
- the compound results in increased calcium ion import into cytosol, in Kidney, Cell Line (PMID 25284465)
- the compound affects cell population proliferation, in Fetus, Leydig Cells (PMID 29627606)
- the compound affects cellular zinc ion homeostasis, in Thymus Gland, Lymphocytes (PMID 26026913)
- [the compound affects cellular zinc ion homeostasis] which results in increased abundance of Zinc, in Thymus Gland, Lymphocytes (PMID 26026913)
- the compound results in decreased Leydig cell differentiation, in Testis (PMID 28973382)
- the compound inhibits the reaction [HSD11B2 protein results in increased NADH regeneration], in Kidney, Microsomes (PMID 26859423)
- the compound inhibits the reaction [HSD11B1 protein results in increased NADPH oxidation], in Cell Line, Microsomes (PMID 26859423)
- the compound results in increased negative regulation of follicle-stimulating hormone secretion, in Serum (PMID 28973382)
- the compound results in increased positive regulation of apoptotic process, in Thymus Gland, Lymphocytes (PMID 26026913)
- the compound results in increased positive regulation of apoptotic process, in Leydig Cells (PMID 28973382)
- SLC8A3 protein promotes the reaction [the compound results in increased positive regulation of cell death], in Kidney, Cell Line (PMID 25284465)
- the compound results in increased positive regulation of cell death, in Kidney, Cell Line (PMID 25284465)
- 1,2-bis(2-aminophenoxy)ethane N,N,N',N'-tetraacetic acid acetoxymethyl ester inhibits the reaction [the compound results in increased positive regulation of neuron apoptotic process], in PC12 Cells (PMID 12782107)
- the compound results in increased positive regulation of neuron apoptotic process, in PC12 Cells (PMID 12782107)
- [the compound results in increased reactive oxygen species biosynthetic process] which results in increased abundance of Reactive Oxygen Species, in Leydig Cells (PMID 30422632)
- SLC8A3 protein promotes the reaction [the compound affects regulation of cytosolic calcium ion concentration], in Kidney, Cell Line (PMID 25284465)
- the compound affects regulation of cytosolic calcium ion concentration, in Kidney, Cell Line (PMID 25284465)
- SLC8A3 protein promotes the reaction [the compound affects regulation of mitochondrial membrane potential], in Kidney, Cell Line, Mitochondria, Mitochondrial Membranes (PMID 25284465)
- the compound affects regulation of mitochondrial membrane potential, in Leydig Cells (PMID 30422632)
- [the compound results in decreased testosterone biosynthetic process] which results in decreased abundance of Testosterone, in Serum (PMID 30422632)
- the compound affects testosterone secretion, in Fetus, Serum (PMID 29627606)
- the compound results in decreased testosterone secretion, in Serum (PMID 28973382)
- the compound results in increased zinc ion import across plasma membrane, in Thymus Gland, Lymphocytes (PMID 26026913)

Compound: Ziram (MeSH D015039)
